RHEA:49116: violacein synthase

Enzyme classification: EC 1.14.13.224, violacein synthase
Equation: protodeoxyviolaceinate + NADPH + O2 + H(+) = deoxyviolaceinate + NADP(+) + H2O
Left side:
- protodeoxyviolaceinate: CHEBI:90907; formula C21H14N3O2, charge -1; SMILES O=C([O-])c1[nH]c(-c2c[nH]c3ccccc23)cc1-c1c[nH]c2ccccc12
- NADPH [NADPH(4−)]: CHEBI:57783; formula C21H26N7O17P3, charge -4; SMILES NC(=O)C1=CN([C@@H]2O[C@H](COP(=O)([O-])OP(=O)([O-])OC[C@H]3O[C@@H](n4cnc5c(N)ncnc54)[C@H](OP(=O)([O-])[O-])[C@@H]3O)[C@@H](O)[C@H]2O)C=CC1
- O2 [dioxygen]: CHEBI:15379; formula O2, charge 0; SMILES O=O
- H(+) [hydron]: CHEBI:15378; formula H, charge 1; SMILES [H+]
Right side:
- deoxyviolaceinate: CHEBI:90910; formula C21H14N3O3, charge -1; SMILES O=C([O-])c1[nH]c(-c2c[nH]c3ccccc23)cc1-c1c(O)[nH]c2ccccc12
- NADP(+) [NADP(3−)]: CHEBI:58349; formula C21H25N7O17P3, charge -3; SMILES NC(=O)c1ccc[n+]([C@@H]2O[C@H](COP(=O)([O-])OP(=O)([O-])OC[C@H]3O[C@@H](n4cnc5c(N)ncnc54)[C@H](OP(=O)([O-])[O-])[C@@H]3O)[C@@H](O)[C@H]2O)c1
- H2O [water]: CHEBI:15377; formula H2O, charge 0; SMILES O
Reaction SMILES (left to right): O=C([O-])C1=C(C2=CNC3=C2C=CC=C3)C=C(C2=CNC3=C2C=CC=C3)N1.NC(=O)C1=CN([C@@H]2O[C@H](COP(=O)([O-])OP(=O)([O-])OC[C@H]3O[C@@H](N4C=NC5=C4N=CN=C5N)[C@H](OP(=O)([O-])[O-])[C@@H]3O)[C@@H](O)[C@H]2O)C=CC1.O=O.[H+]>>O=C([O-])C1=C(C2=C(O)NC3=CC=CC=C32)C=C(C2=CNC3=CC=CC=C32)N1.NC(=O)C1=CC=C[N+]([C@@H]2O[C@H](COP(=O)([O-])OP(=O)([O-])OC[C@H]3O[C@@H](N4C=NC5=C4N=CN=C5N)[C@H](OP(=O)([O-])[O-])[C@@H]3O)[C@@H](O)[C@H]2O)=C1.[H]O[H]
Status: approved, chemically balanced.
Cross-references: MetaCyc RXN-13344; KEGG R11132
Comment: RHEA:49116 part of RHEA:49740

Enzymes curated in Swiss-Prot (1 proteins, 1 organisms):
- Chromobacterium violaceum (strain ATCC 12472 / DSM 30191 / JCM 1249 / CCUG 213 / NBRC 12614 / NCIMB 9131 / NCTC 9757 / MK): vioC, Violacein synthase (Q9S3U9; experimental; PMID:17176066, PMID:17925955)

Literature: PMID:21779844, PMID:17176066, PMID:17925955
